Gm10791 (MGI:MGI:3641949)
Organism: Mus musculus
Type: Gene Ontology causal activity model

Annotated activities:
- Gm10791 has no recorded molecular function [GO_REF:0000015]
- Gm10791 acts causally upstream of or within response to wounding [PMID 24917243]
Other statements:
- Gm10791 has no recorded location [GO_REF:0000015]